A drug group

Name of this drug group: Tizaterkib
KEGG drug group DG03312

[Members]
  D12921  Tizaterkib (USAN/INN)
  D12922  Tizaterkib adipate (USAN)
